Volemulose (cpd01407) in ModelSEED biochemistry

formula C7H14O7, charge 0, mass 210.0; SMILES O=C(CO)[C@@H](O)[C@H](O)[C@H](O)[C@H](O)CO; InChIKey HSNZZMHEPUFJNZ-SHUUEZRQSA-N

Synonyms: D-Altro-2-heptulose; D-Mannoheptulose; D-Sedoheptulose; D-altro-2'-Heptulos; D-altro-2-heptulose; D-altro-Heptulose; D-altro-hept-2-ulose; D-glucoheptulose

KEGG C02076; MetaCyc SEDOHEPTULOSE; ChEBI 16802

Formed in:
- H2O [inside] + ATP [inside] + Volemulose [outside] => ADP [inside] + Phosphate [inside] + H+ [inside] + Volemulose [inside] (rxn18476, EC 3.6.3.17)
- Volemulose [outside] <=> Volemulose [inside] (rxn29489)
- H+ [outside] + Volemulose [outside] <=> H+ [inside] + Volemulose [inside] (rxn29665)
Consumed in:
- ATP + Volemulose <=> ADP + H+ + Sedoheptulose7-phosphate (rxn01344, EC 2.7.1.14)
- ATP + Volemulose <=> ADP + H+ + Sedoheptulose 1-phosphate (rxn02703, EC 2.7.1.3)